Reaction: NAD+ + S-(Hydroxymethyl)-8-thiooctanoate <-> NADH + H+ + S-Formyl-8-thiooctanoate (SABIO-RK)
MetaNetX Reaction: MNXR129764

Oryctolagus cuniculus: S-(hydroxymethyl)glutathione dehydrogenase (EC 1.1.1.284).
  - S-(Hydroxymethyl)-8-thiooctanoate + NAD+ => H+ + S-Formyl-8-thiooctanoate + NADH; pH 8, 25 °C; Km(S-(Hydroxymethyl)-8-thiooctanoate) 5.7e-06 M